# amyloid P component, serum
Class: protein
Family: Serum pentraxins
Genes: human APCS; mouse Apcs; rat Apcs

Ligands:
dezamizumab (antibody, binding, selective; human; PMID 20962779)
miridesap (inhibitor, binding, selective; pIC50 6.1; human; PMID 14998318)